Type: protein
Organism: Homo sapiens

Curated causal relations that act on it:
1. AKT (protein family: AKT1, AKT2, AKT3) up-regulates the activity of [this protein] by phosphorylation at Ser34 (WILGRKYsIFTEKDE).
  Evidence (PMID 29165041; Homo sapiens, colonic cancer cell): In this study, we identified a novel phosphorylation site at Ser34 of [this protein] induced by AKT in HCC cells.  In brief, our results demonstrate for the first time that the phosphorylation of [this protein] at Ser34 participates in the metabolic reprogramming of HCC cells via repressing mitochondrial function, which possibly results from the Ser34 phosphorylation-induced mitochondrial enrichment of [this protein] and the subsequent inhibition of F1Fo-ATP synthase activity.
2. AKT1 (RAC-alpha serine/threonine-protein kinase) up-regulates the activity of [this protein] by phosphorylation at Ser34 (WILGRKYsIFTEKDE).
  Evidence (PMID 29165041; Homo sapiens, colonic cancer cell): In this study, we identified a novel phosphorylation site at Ser34 of [this protein] induced by AKT in HCC cells.  In brief, our results demonstrate for the first time that the phosphorylation of [this protein] at Ser34 participates in the metabolic reprogramming of HCC cells via repressing mitochondrial function, which possibly results from the Ser34 phosphorylation-induced mitochondrial enrichment of [this protein] and the subsequent inhibition of F1Fo-ATP synthase activity.
3. PFKP (ATP-dependent 6-phosphofructokinase, platelet type) up-regulates the activity of [this protein] by phosphorylation at Ser34 (WILGRKYsIFTEKDE).
  Evidence (PMID 33607258; Homo sapiens, HEK-293 cell): In vitro kinase assay validated that PFKP functioning as a protein kinase phosphorylated [this protein] at S34. This phosphorylation could enhance [this protein] activity and p62 degradation. In addition, PFKP S386 phosphorylation was important to [this protein] S34 phosphorylation and autophagy in HEK293T cells.
4. STK26 (Serine/threonine-protein kinase 26) up-regulates the activity of [this protein] by phosphorylation at Ser383 (RLERFFDsEDEDFEI).
  Evidence (PMID 29232556): [this protein] stimulates autophagy by promoting autophagosome formation through reversible modification of ATG8. We identify [this protein] as a substrate of mammalian sterile20-like kinase (STK) 26/MST4. MST4 phosphorylates [this protein] at serine residue 383, which stimulates [this protein] activity and increases autophagic flux.
  Evidence (PMID 29232556; Homo sapiens): MST4 Induced p-S383 of [this protein] Enhances GSC Autophagic Activity and Tumorigenicity. MST4 phosphorylates [this protein] at serine residue 383, which stimulates [this protein] activity and increases autophagic flux.
5. ULK1 (Serine/threonine-protein kinase ULK1) down-regulates the activity of [this protein] by phosphorylation at Ser316 (SIAELDPsIAVGFFC).
  Evidence (PMID 28821708; Homo sapiens): Here we find that ULK1, a protein kinase activated at the autophagosome formation site, phosphorylates human [this protein] on serine 316. Thus ULK1 is able to inhibit LC3 processing by a direct effect on [this protein], possibly by phosphorylation of a serine residue of [this protein].Fig. 1ULK1 inhibits [this protein]-mediated LC3 cleavage. a Average [this protein] activity in Actin-LC3-DelN Luciferase HEK293T obtained by measuring the secreted luciferase activity 48 h after transfection with the indicated constructs (n = 3, average ± s.d.) and representative immunoblot from one experiment showing expression of the different constructs. b GST-LC3 assay to measure in vitro activity of recombinant [this protein] after incubation with active recombinant ULK1.
6. RNF5 (E3 ubiquitin-protein ligase RNF5) destabilizes [this protein] by ubiquitination.
  Evidence (PMID 23093945; Homo sapiens): These results substantiate the notion that RNF5 negatively regulates [this protein] availability with concomitant effect on LC3 processing and autophagy under normal growth conditions. These results suggest that RNF5 directly induces [this protein] ubiquitination.

Regulated entity: ATG4B
Identifier: Q9Y4P1
Protein name: Cysteine protease ATG4B